A KEGG ortholog group

Functional classification:
* KEGG Orthology (KO) > Brite Hierarchies > Protein families: genetic information processing > Transcription factors
* Transcription factors > Eukaryotic type > Other basic domains > NF-1

This ortholog is nuclear factor I/C.
KEGG ortholog K09170
Symbol: NFIC

Genes in model organisms:
* Homo sapiens (human): NFIC
* Mus musculus (house mouse): Nfic
* Rattus norvegicus (rat): Nfic
* Danio rerio (zebrafish): nfic

References:
* Santoro C et al. A family of human CCAAT-box-binding proteins active in transcription and DNA replication: cloning and expression of multiple cDNAs. Nature 334:218-24 (1988) PMID:3398920
* Gaudreault M et al. Transcriptional regulation of the human alpha6 integrin gene by the transcription factor NFI during corneal wound healing. Invest Ophthalmol Vis Sci 49:3758-67 (2008) doi:10.1167/iovs.08-1913
